FRS1 (SGD:S000004050)
GO-CAM causal activity model. Organism: Saccharomyces cerevisiae S288C.

Annotated activities:
- FRS1 has no recorded biological process [GO_REF:0000015]
Other statements:
- FRS1 (contributes to phenylalanine-tRNA ligase activity) [PMID 16162501]
- FRS1 (contributes to phenylalanine-tRNA ligase activity) [PMID 166841]
- FRS1 (located in cytoplasm) [PMID 14562095]
- FRS1 (part of phenylalanine-tRNA ligase complex) [PMID 3049607]